Pathway: D-ribose 5-phosphate biosynthesis
Organism: Methanosphaera stadtmanae (strain ATCC 43021 / DSM 3091 / JCM 11832 / MCB-3)

Class: Carbohydrate biosynthesis

Member: Bifunctional enzyme Fae/Hps, gene fae-hps (Msp_1498), UniProt Q2NE86, EC 4.2.1.147, 4.1.2.43
  5,6,7,8-tetrahydromethanopterin + formaldehyde = 5,10-methylenetetrahydromethanopterin + H2O [RHEA:24678]
  D-ribulose 5-phosphate + formaldehyde = D-arabino-hex-3-ulose 6-phosphate [RHEA:25201]
  Function: Catalyzes the condensation of formaldehyde with tetrahydromethanopterin (H(4)MPT) to 5,10-methylenetetrahydromethanopterin.
  Function: Catalyzes the reversible formation of ribulose-5-phosphate and formaldehyde from 3-hexulose-6-phosphate.
  Evidence for the pathway: by sequence model
